Causal activity model. Organism: Danio rerio.

1. protein binding, enabled by tdrd6a [physical interaction: PMID 30086300]
   input: buc [PMID 30086300]
   part of: germ plasm assembly [PMID 30086300]
Other statements:
- germ plasm
- mitochondrial cloud

Gene products: buc, tdrd6a

Model: ZDB-PUB-180808-17 tdrd6 and formation of germ plasm and balbiani body